Text mining of the figure suggests these Homo sapiens genes: NFKB1, RELA, SYT1, GORASP1, WNK1, CD40, ARHGEF7, ASCC1, H3P40, SETD2, VEGFA, VEGFB, VEGFC, VEGFD, PGF, KDR, GSK3B, PDCD1, RPL17, MTOR, CD274, PDCD1LG2, PDK1, PDK2, PDK3, PDK4

Caption: Association between the PD-1, PD-L1, PD-L2 with AKT/mTOR signaling pathway components, transcriptional and growth factors. Note: the correlation analysis revealed the interconnection between the PD receptors and their ligands in ccRCC. The found data indicates the complex associations between the molecular factors that trigger the immunity change.
Paper: Regulation of Immunity in Clear Cell Renal Carcinoma: Role of PD-1, PD-L1, and PD-L2. Liudmila Spirina, et al. Curr Issues Mol Biol. 2021 Sep;43(2):1072-1080. PMC8929029, F1
Pathway figure: Immunity in Clear Cell Renal Carcinoma: Role of PD-1, PD-L1, and PD-L2
